Organism: Plasmodium falciparum 3D7
Source: Malaria Parasite Metabolic Pathways (MPMP)

Proteins in the map:
- PF3D7_1227200: potassium channel K1
- PF3D7_1436100: conserved Plasmodium membrane protein, unknown function
- PF3D7_1465500: potassium channel K2
- PF3D7_1362300: transmembrane and coiled-coil domain-containing protein 1, putative
- PF3D7_1438100: secretory complex protein 62
- PF3D7_1250200
- PF3D7_1107900
- PF3D7_1120300: CorA-like Mg2+ transporter protein, putative, MIT1
- PF3D7_1304200: CorA-like Mg2+ transporter protein, putative, MIT2
- PF3D7_1427600: CorA-like Mg2+ transporter protein, putative, MIT3
- PF3D7_1333800: swelling-induced anion-selective channel
- PF3D7_1439000: copper transporter, CTR1
- PF3D7_1421900: copper transporter, putative, CTR2
- PF3D7_0306700
- PF3D7_1132800: aquaglyceroporin
- PF3D7_0302500
- PF3D7_0823700: mitochondrial import receptor subunit TOM7, putative
- PF3D7_1432100: voltage-dependent anion-selective channel protein, putative
- PF3D7_0104100
- PF3D7_1234600: protein TOC75, putative
- PF3D7_1455400: hemolysin III
- PF3D7_0408700: perforin-like protein 1
- PF3D7_1216700: perforin-like protein 2
- PF3D7_0923300: perforin-like protein 3
- PF3D7_0819400: perforin-like protein 4
- PF3D7_0819200
- PF3D7_0210300: monocarboxylate transporter, putative
- PF3D7_0104700: apicomplexan amino acid transporter apiat9, putative
- PF3D7_0312500: apicomplexan amino acid transporter apiat10
- PF3D7_0914700: apicomplexan amino acid transporter apiat2, putative
- PF3D7_1129900: apicomplexan amino acid transporter apiat4
- PF3D7_0104800: apicomplexan amino acid transporter apiat8, putative
- PF3D7_1117000: mfs domain-containing protein p115, putative
- PF3D7_0926400: monocarboxylate transporter, putative
- PF3D7_1440800: major facilitator superfamily domain-containing protein, MFS6
- PF3D7_1203400: major facilitator superfamily domain-containing protein, MFS4
- PF3D7_1428200: major facilitator superfamily domain-containing protein, putative, MFS5
- PF3D7_0204700: Sugar transporter
- PF3D7_0919500: major facilitator superfamily domain-containing protein, MFS3
- PF3D7_0916000: major facilitator superfamily domain-containing protein, MFS2
- PF3D7_0516500: major facilitator superfamily domain-containing protein, putative, MFS1
- PF3D7_0614300: major facilitator superfamily-related transporter, MFR1
- PF3D7_1036800: acetyl-CoA transporter, putative, ACT
- PF3D7_1104800: metabolite/drug transporter, putative
- PF3D7_0206200: pantothenate transporter, PAT
- PF3D7_1340800
- PF3D7_1470400: mitochondrial pyruvate carrier protein 2, putative, MPC2
- PF3D7_0216600
- PF3D7_1033000: heptatricopeptide repeat-containing protein hpr1, putative
- PF3D7_0305300: transporter, putative
- PF3D7_1208400: amino acid transporter, putative
- PF3D7_0629500: amino acid transporter aat1
- PF3D7_1231400: membrane protein icm1
- PF3D7_0603500: cation/H+ antiporter CAX
- PF3D7_0529200
- PF3D7_1340900: sodium-dependent phosphate transporter, PiT
- PF3D7_0515500: gametogenesis essential protein 1, putative, gep1
- PF3D7_1132500: amino acid transporter, putative
- PF3D7_0209600
- PF3D7_0714100
- PF3D7_1368700: mitochondrial carrier protein, putative
- PF3D7_0905200: mitochondrial carrier protein, putative
- PF3D7_0407500
- PF3D7_0108400
- PF3D7_0108800
- PF3D7_0811100: mitochondrial carrier protein, putative
- PF3D7_0908800: mitochondrial carrier protein, putative
- PF3D7_1004800
- PF3D7_1223800: citrate/oxoglutarate carrier protein, putative
- PF3D7_1202200: mitochondrial phosphate carrier protein, MPC
- PF3D7_1241600: S-adenosylmethionine mitochondrial carrier protein, SAMC
- PF3D7_1037300: ADP, ATP carrier protein 1, aac1
- PF3D7_0823900: dicarboxylate/tricarboxylate carrier, DTC
- PF3D7_1303500
- PF3D7_0924500: conserved Plasmodium membrane protein, unknown function
- PF3D7_0827700
- PF3D7_0715900: zinc transporter, putative
- PF3D7_1135000: PQ-loop repeat-containing protein
- PF3D7_0316600
- PF3D7_0609100
- PF3D7_1022300: ZIP domain-containing protein, putative, ZIPCO
- PF3D7_1471200: inorganic anion exchanger, inorganic anion antiporter, SulP
- PF3D7_0523800: divalent metal transporter, putative
- PF3D7_0824400: nucleoside transporter 2, NT2
- PF3D7_0103200
- PF3D7_1347200: nucleoside transporter 1, NT1
- PF3D7_1469400: nucleoside transporter 3, putative, NT3
- PF3D7_0107500: Niemann-Pick type c1-related protein
- PF3D7_0212800: multidrug efflux pump, putative, MATE
- PF3D7_0716900: drug/metabolite transporter dmt2
- PF3D7_0505300: UDP-n-acetylglucosamine transporter, putative
- PF3D7_1113300: UDP-galactose transporter, putative, UGT
- PF3D7_0212000
- PF3D7_0522600: magnesium transporter NIPA, putative
- PF3D7_0709000: chloroquine resistance transporter
- PF3D7_0715800: drug/metabolite transporter dmt1, putative, DMT1
- PF3D7_0508300
- PF3D7_0530200: phosphoenolpyruvate/phosphate translocator, PPT
- PF3D7_1218400: triose or hexose phosphate/phosphate translocator, putative
- PF3D7_0828600: folate transporter 1 FT1
- PF3D7_1116500: folate transporter 2 FT2
- PF3D7_1223700: vacuolar iron transporter. VIT
- PF3D7_0417300
- PF3D7_0319700
- PF3D7_0810200: ABC1 family, putative, ABCK1
- PF3D7_0614900: conserved Plasmodium membrane protein, unknown function
- PF3D7_1121600: parasitophorous vacuole membrane antigen QF 116 exported protein 1 circumsporozoite-related antigen
- PF3D7_1144700: apicoplast import protein Tic20, putative
- PF3D7_0813700: ABC transporter F family member 1, putative, ABCF1
- PF3D7_1004600
- PF3D7_0812900: conserved plasmodium protein, unknown function
- PF3D7_1434000: CCR4-associated factor 16, putative
- PF3D7_0523000
- PF3D7_1339900: ABC transporter B family member 5, putative, ABCB5
- PF3D7_1426500: ABC transporter G family member 2
- PF3D7_0112200
- PF3D7_1229100: multidrug resistance-associated protein 2, MRP2
- PF3D7_1209900: ABC transporter B family member 7, putative, ABCB7
- PF3D7_1145500
- PF3D7_0302600: ABC transporter B family member 4, putative, ABCB4
- PF3D7_1352100: ABC transporter B family member 6, putative, ABCB6
- PF3D7_1447900: multidrug resistance protein 2, MDR2
- PF3D7_1456800: V-type H(+)-translocating pyrophosphatase, putative, VP1
- PF3D7_1235200: V-type K+-independent H+-translocating inorganic pyrophosphatase, VP2
- PF3D7_0810400: aquaporin, putative
- PF3D7_0217100: ATP synthase subunit alpha, mitochondrial
- PF3D7_1311900: V-type proton ATPase catalytic subunit A
- PF3D7_0216800: tmem121 domain-containing protein, putative
- PF3D7_0315700: conserved Plasmodium membrane protein, unknown function
- PF3D7_0314300: DER1-like protein
- PF3D7_1452300: DER1-like protein
- PF3D7_1471100: exported protein 2
- PF3D7_1138400: guanylyl cyclase alfa Gca
- PF3D7_1348800
- PF3D7_0904900: copper-transporting ATPase
- PF3D7_0106300: calcium-transporting ATPase, ATP6
- PF3D7_1219600: phospholipid-transporting ATPase 2
- PF3D7_1223400: phospholipid-transporting ATPase, putative
- PF3D7_1360500: guanylyl cyclase beta
- PF3D7_1211900: non-SERCA-type Ca2+ -transporting P-ATPase, ATP4
- PF3D7_0319000: p4-type atpase atp7, putative
- PF3D7_1468600
- PF3D7_0516100
- PF3D7_0504000: cation transporting P-ATPase, ATPase3
- PF3D7_0727800: cation transporting ATPase, putative
- PF3D7_1346100: protein transport protein SEC61 subunit alpha
- PF3D7_0724400: mitochondrial import inner membrane translocase subunit TIM14, putative
- PF3D7_0627400: mitochondrial import inner membrane translocase subunit TIM22, putative
- PF3D7_0513500: mitochondrial import inner membrane translocase subunit TIM16, putative
- PF3D7_1434700: mitochondrial import inner membrane translocase subunit TIM17, putative
- PF3D7_1125400: mitochondrial import inner membrane translocase subunit TIM44, putative
- PF3D7_0726900: mitochondrial import inner membrane translocase subunit TIM50, putative
- PF3D7_1404600: Adenylyl cyclase Aca
- PF3D7_1022700: phospholipid scramblase, plscr
- PF3D7_1135300: conserved Plasmodium membrane protein, unknown function
- PF3D7_1332100: conserved Plasmodium membrane protein, unknown function
- PF3D7_0530500: conserved Plasmodium membrane protein, unknown function
- PF3D7_0628400: protease, putative
- PF3D7_1022200
- PF3D7_0220800
- PF3D7_0831600: cytoadherence linked asexual protein 8
- PF3D7_0935800: cytoadherence linked asexual protein 9
- PF3D7_0302200: cytoadherence linked asexual protein 3.2
- PF3D7_0905400
- PF3D7_0929400: high molecular weight rhoptry protein 2
- PF3D7_0524700: mitochondrial import receptor subunit TOM22, putative
- PF3D7_0617000: mitochondrial import receptor subunit TOM40, putative
- PF3D7_1235700: ATP synthase subunit beta, mitochondrial
- PF3D7_1311300: ATP synthase subunit gamma, mitochondrial
- PF3D7_1147700: ATP synthase subunit delta, mitochondrial, putative
- PF3D7_0715500: ATP synthase subunit epsilon, mitochondrial, putative
- PF3D7_1310000: ATP synthase subunit o, mitochondrial, putative
- PF3D7_0719100: ATP synthase F0 subunit a-like protein
- PF3D7_1125100: ATP synthase F0 subunit b-like protein
- PF3D7_0705900: ATP synthase subunit C, putative
- PF3D7_0311800: ATP synthase F0 subunit d-like protein, putative
- PF3D7_0406100: V-type proton ATPase subunit B
- PF3D7_0106100
- PF3D7_1341900: V-type proton ATPase subunit D, putative
- PF3D7_0934500: V-type proton ATPase subunit E, putative
- PF3D7_1140100: V-type proton ATPase subunit F, putative
- PF3D7_1323200: V-type proton ATPase subunit G, putative
- PF3D7_1306600: V-type proton ATPase subunit H, putative
- PF3D7_0806800: v-type proton atpase subunit a, putative
- PF3D7_0519200: V-type proton ATPase 16 kDa proteolipid subunit
- PF3D7_1354400
- PF3D7_1464700: ATP synthase (C/AC39) subunit, putative
- PF3D7_0721900
- PF3D7_0821800: protein transport protein SEC61 subunit beta
- PF3D7_0210000: secretory complex protein 61 gamma subunit
- PF3D7_1318800: translocation protein SEC63
- PF3D7_1356200: mitochondrial import inner membrane translocase subunit TIM23, putative
- PF3D7_1436300
- PF3D7_1116800

Pathway name: Characteristics of known and putative P. falciparum transport proteins

Category: Physiology > The parasite cell membrane
